One subsystem of Richards2016 - Genome-scale metabolic reconstruction of Methanococcus maripaludis (iMR539) (BioModels BIOMD0000001099), a genome-scale metabolic model of Methanococcus maripaludis: 1 reaction and 3 genes.

reaction | equation | compartment | EC | gene rule | PMID
D-glycero-D-manno-heptose 1,7-bisphosphate phosphatase | H2O + D-Glycero-D-manno-heptose1-7-bisphosphate → H+ + Phosphate + D-Glycero-D-manno-heptose1-phosphate | cytosol | 3.1.-.- | MMP0359 and MMP1170 and MMP0590 | -

Subsystem: LOS Core Oligosaccharide Biosynthesis